Compound: N-Acetyl-leu-leu-leu-leu-tyr-amide
KEGG compound C11295
Also called: NAc-L4Y-amide

## Properties
* Formula: C35H58N6O7
* Exact mass: 674.4367
* Mol weight: 674.87

## Cross-references
* PubChem: 13470
* ChEBI: 7189
* NIKKAJI: J2.773.635A
